microRNA 130
KEGG ortholog K17021
Symbol: MIR130

[Genes in model organisms]
- Homo sapiens (human): MIR130A, MIR130B
- Rattus norvegicus (rat): Mir130a
